MNXR203370: UDP-N-acetyl-alpha-D-glucosaminuronate decarboxylase

Reaction: CO2 (MNXM13) + UDP-N-acetyl-alpha-D-xylosamine (MNXM1411882) = H(+) (MNXM1) + UDP-2-acetamido-2-deoxy-alpha-D-glucuronate (MNXM740283)
Mass and charge balanced.
Compounds:
- CO2 (MNXM13; chebi:16526), CO2, charge 0, SMILES O=C=O
- UDP-N-acetyl-alpha-D-xylosamine (MNXM1411882; chebi:231888), C16H23N3O16P2, charge -2, SMILES CC(=O)N[C@H]1[C@@H](OP(=O)([O-])OP(=O)([O-])OC[C@H]2O[C@@H](N3C=CC(=O)NC3=O)[C@H](O)[C@@H]2O)OC[C@@H](O)[C@@H]1O
- H(+) (MNXM1; mnx:PROTON), H, charge 1, SMILES [H+]
- UDP-2-acetamido-2-deoxy-alpha-D-glucuronate (MNXM740283; chebi:65040), C17H22N3O18P2, charge -3, SMILES CC(=O)N[C@H]1[C@@H](OP(=O)([O-])OP(=O)([O-])OC[C@H]2O[C@@H](N3C=CC(=O)NC3=O)[C@H](O)[C@@H]2O)O[C@H](C(=O)[O-])[C@@H](O)[C@@H]1O
EC numbers: 4.1.1.128 (UDP-N-acetyl-alpha-D-glucosaminuronate decarboxylase)

The same reaction in each source database:
- Rhea 81487: UDP-2-acetamido-2-deoxy-alpha-D-glucuronate + H(+) = UDP-N-acetyl-alpha-D-xylosamine + CO2
